Pathway figure: Schematic representation of the lac operon regulatory mechanisms
Paper: Origin of Bistability in the lac Operon. M. Santillán, et al. Biophys J. 2007 Jun 1;92(11):3830-3842. PMC1868986, F1

Caption: (A) Schematic representation of the lac operon regulatory mechanisms. This operon comprises genes lacZ, lacY, and lacA. Protein LacZ is a permease that transports external lactose into the cell. Protein LacY polymerases into a homo-tetramer named β-galactosidase. This enzyme transforms internal lactose (Lac) into allolactose (Allo) and galactose (Gal), and further transforms allolactose into galactose. Allolactose can bind to the repressor (R) inhibiting it. When not bound by allolactose, R can bind to a specific site upstream of the operon structural genes and thus avoid transcription initiation. External glucose inhibits production of cAMP which, when bound to protein CRP to form complex CAP, acts as an activator of the lac operon. External glucose also inhibits lactose uptake by permease proteins. (B) Graphical representation of the interactions accounted for by the lac operon mathematical model. The meaning of the variables appearing in this figure is as follows. Ge and Le stand for external glucose and lactose concentrations; M, Q, and B denote mRNA, permease, and β-galactosidase, molecule concentrations, respectively; and L, A, and G correspond to the intracellular lactose, allolactose, and galactose molecule concentrations. All of the processes underlying the lac operon regulatory pathway are represented by rectangles. Inputs (outputs) are denoted with empty arrowheads (circles). Finally, plus and minus signs stand for the effect each input variable has on every output variable.
